Organism: Homo sapiens
Source: CellChatDB v2

Ligand -> receptor pairs (+ joins subunits):
- GP1BA -> ITGAM+ITGB2 (cell-cell contact)

Ligand-side genes: GP1BA (Platelet glycoprotein Ib alpha chain)
Receptor genes: ITGAM (Integrin alpha-M); ITGB2 (Integrin beta-2)

Signalling family: GP1BA signalling